NMRAL1
Organism: Homo sapiens
Identifier: Q9HBL8
Protein name: NmrA-like family domain-containing protein 1

Regulation collected from pathway and interaction resources:
1. Signalling regulators without a cited paper, each activates NMRAL1: PRKCA [Wang]
2. FOXP3 (Forkhead box protein P3) regulates transcription of NMRAL1 [HTRIdb; PMID 20554955]
3. Binding partners, no direction known: NMRAL1 [DIP, HINT; PMID 17496144, 19254724]

Intercellular roles and location: intracellular